Reaction: Arg-Pro-Pro-Gly-Phe-Ser-Pro-Phe-Arg + H2O <-> Arg-Pro-Pro-Gly-Phe + Ser-Pro-Phe-Arg (SABIO-RK)

Mus musculus: meprin A (EC 3.4.24.18).
  - Arg-Pro-Pro-Gly-Phe-Ser-Pro-Phe-Arg + H2O => Arg-Pro-Pro-Gly-Phe + Ser-Pro-Phe-Arg; rate law Michaelis-Menten; pH 8.7; concentration(unknown compound) 1.6e-08 M, kcat/Km(Arg-Pro-Pro-Gly-Phe-Ser-Pro-Phe-Arg) 4.2e+04 M^-1 s^-1, Km(Arg-Pro-Pro-Gly-Phe-Ser-Pro-Phe-Arg) 0.00052 M, kcat 22 s^-1